Reaction: UDP-N-acetyl-D-galactosamine:(N-acetylneuraminyl)-D-galactosyl--D-glucosylceramide N-acetyl-D-galactrosaminyltransferase
KEGG reaction R03490

Equation:
UDP-N-acetyl-D-galactosamine + Lactosylceramide <=> UDP + GA2

Compounds:
* UDP (C00015, C9H14N2O12P2)
* UDP-N-acetyl-D-galactosamine (C00203, C17H27N3O17P2)
* Lactosylceramide (C01290, C31H56NO13R)
* GA2 (C06135, C39H69N2O18R)

Substrate-product pairs:
* UDP / UDP-N-acetyl-D-galactosamine (RC00005)
* Lactosylceramide / GA2 (RC00049)

Enzymes:
* (N-acetylneuraminyl)-galactosylglucosylceramide N-acetylgalactosaminyltransferase (EC 2.4.1.92)

Comment:
* Same as: R05938
